Reaction: 1,2-Diacyl-sn-glycerol(18:1(9Z)/20:5(5Z,8Z,11Z,14Z,17Z)) (MNXM1091549) + ATP (MNXM3) = 1-9-octadecenoyl-2-5,8,11,14,17-eicosapentaenoyl-sn-glycerol-3-phosphate (MNXM1093559) + ADP (MNXM40333)
Not balanced or not checked.
Compounds:
- 1,2-Diacyl-sn-glycerol(18:1(9Z)/20:5(5Z,8Z,11Z,14Z,17Z)) (MNXM1091549; biggM:12dgr1819Z205n3)
- ATP (MNXM3; chebi:30616), C10H12N5O13P3, charge -4, SMILES NC1=NC=NC2=C1N=CN2[C@@H]1O[C@H](COP(=O)([O-])OP(=O)([O-])OP(=O)([O-])[O-])[C@@H](O)[C@H]1O
- 1-9-octadecenoyl-2-5,8,11,14,17-eicosapentaenoyl-sn-glycerol-3-phosphate (MNXM1093559; biggM:pa1819Z205n3)
- ADP (MNXM40333; chebi:456216), C10H12N5O10P2, charge -3, SMILES NC1=NC=NC2=C1N=CN2[C@@H]1O[C@H](COP(=O)([O-])OP(=O)([O-])[O-])[C@@H](O)[C@H]1O

The same reaction in each source database:
- BiGG: ADP C10H12N5O10P2 + H+ + 1-9-octadecenoyl-2-5,8,11,14,17-eicosapentaenoyl-sn-glycerol-3-phosphate = ATP C10H12N5O13P3 + 1,2-Diacyl-sn-glycerol(18:1(9Z)/20:5(5Z,8Z,11Z,14Z,17Z))

Names: Diacylglycerol kinase(18:1(9Z)/20:5(5Z,8Z,11Z,14Z,17Z))

Source identifiers: BiGG DAGK_OLE_EPA_c
MetaNetX MNXR155636
